Candidate Homo sapiens genes, from OCR of the figure and alias matching: MARCKS, ACE2, CD68

Caption: Shared and distinct pathways linking particulate matter and aircraft noise to cardiovascular dysfunction. Particulate matter exposure (left) increases pulmonary oxidative stress (NOX-2, HO-1), inflammation (MCP-1, CD68), and ACE-2 expression, leading to the release of circulating cytokines and downstream vascular effects. Aircraft noise exposure (right) induces endothelial dysfunction in cerebral and retinal arterioles via NOX-2 and P-MARCKS activation, triggering sympathetic activation and increased circulating catecholamines (adrenaline, noradrenaline). Both exposures converge on excessive formation of reactive oxygen species (ROS), which impair endothelial function, increase blood pressure, and activate oxidative stress markers (3-NT, Cu/Zn-SOD, Mn-SOD, HO-1). Transcriptomic analyses reveal distinct pathway signatures: apoptosis, inflammation, ferroptosis, metabolic pathways, and cell cycle disruption in particulate matter exposure, versus insulin signaling, MAPK signaling, calcium signaling, PI3K–Akt signaling, and tight junction disruption in noise exposure. Additive risk with COVID-19 is mediated by enhanced ACE-2 expression and systemic inflammatory activation. Collectively, particulate matter and aircraft noise share ROS-driven mechanisms that compromise vascular homeostasis and promote cardiovascular disease. Reused from (Kuntic et al., 2023) with permission
Paper: Transportation noise pollution as a cardiovascular risk factor: from epidemiological evidence to mechanistic insights. Thomas Münzel, et al. EXCLI J. 2025;24(NA). PMC12810149, F9
Pathway figure: Transportation noise pollution as a cardiovascular risk factor: from epidemiological evidence to mechanistic insights
